GID E3 ubiquitin ligase complex, RMND5B-RANBP10 variant
Organism: Homo sapiens
Complex Portal accession: CPX-7903
Also called: C-terminal to LisH complex; CTLH complex; Glucose-induced degradation deficient complex

E3 ubiquitin ligase complex that triggers polyubiquitylation and subsequent proteasomal degradation of selected substrates. The complex functions as a specific N-recognin of the Pro/N-degron pathway, binding substrates with N-terminal proline residues.

Properties: A scaffold formed by RanBP10-GID8-ARMC8 binds the Gid2/RMND5A and Gid9/MAEA RING heterodimer, and the GID4 substrate receptor. WDR26 has the ability to stimulate oligomeric complex formation. The RING domain heterodimer binds the E2 enzyme UBE2H (P62256) and stimulates E2-catalyzed ubiquitin transfer to a recruited substrate. Tetrameric MKLN1 directly binds to RanBP10-GID8.

Gene Ontology: GID complex (GO:0034657); proteasome-mediated ubiquitin-dependent protein catabolic process (GO:0043161); ubiquitin binding (GO:0043130); ubiquitin protein ligase activity (GO:0061630)

Components:
- YPEL5 (Protein yippee-like 5, UniProt P62699)
- RANBP10 (Ran-binding protein 10, UniProt Q6VN20), 1 copy
- MAEA (E3 ubiquitin-protein transferase MAEA, UniProt Q7L5Y9)
- ARMC8 (Armadillo repeat-containing protein 8, UniProt Q8IUR7), 1 copy
- GID4 (Glucose-induced degradation protein 4 homolog, UniProt Q8IVV7), 1 copy
- RMND5B (E3 ubiquitin-protein transferase RMND5B, UniProt Q96G75)
- WDR26 (WD repeat-containing protein 26, UniProt Q9H7D7)
- GID8 (Glucose-induced degradation protein 8 homolog, UniProt Q9NWU2), 1 copy
- MKLN1 (Muskelin, UniProt Q9UL63)

hu.MAP: huMAP3_04239.1
Evidence: biological system reconstruction evidence based on inference from background scientific knowledge used in manual assertion (ECO:0005547)
References: PMID 33905682, PMID 35682545